EZH2 mutation
KEGG variant 2146v1, Homo sapiens
Type: 
Gene: EZH2  enhancer of zeste 2 polycomb repressive complex 2 subunit

Variations
mutation Y646F; ClinVar: 76768; dbSNP: rs267601394; COSM: 37028
mutation Y646N; ClinVar: 376217; dbSNP: rs267601395; COSM: 37031
mutation Y646H; ClinVar: 76769; dbSNP: rs267601395; COSM: 37030
mutation A682G; ClinVar: 376219; dbSNP: rs1057519833

Drugs that target it
Tazemetostat (DG03020): D11485<JP/US>

References
Morin RD et al. Frequent mutation of histone-modifying genes in non-Hodgkin lymphoma. Nature 476:298-303 (2011) doi:10.1038/nature10351
Bodor C et al. EZH2 mutations are frequent and represent an early event in follicular lymphoma. Blood 122:3165-8 (2013) doi:10.1182/blood-2013-04-496893
Italiano A et al. Tazemetostat, an EZH2 inhibitor, in relapsed or refractory B-cell non-Hodgkin lymphoma and advanced solid tumours: a first-in-human, open-label, phase 1 study. Lancet Oncol 19:649-659 (2018) doi:10.1016/S1470-2045(18)30145-1
Morschhauser F et al. Tazemetostat for patients with relapsed or refractory follicular lymphoma: an open-label, single-arm, multicentre, phase 2 trial. Lancet Oncol 21:1433-1442 (2020) doi:10.1016/S1470-2045(20)30441-1
